Reaction: CTP (MNXM1103718) + 1,2-dioctadec-6-9-12-15-tetraenoyl-sn-glycerol 3-phosphate (MNXM147351) = diphosphate (MNXM11) + CDP-1,2-dioctadec-6-9-12-15-tetraenoylglycerol (MNXM148134)
Not balanced or not checked.
Compounds:
- CTP (MNXM1103718; chebi:37563), C9H12N3O14P3, charge -4, SMILES NC1=NC(=O)N([C@@H]2O[C@H](COP(=O)([O-])OP(=O)([O-])OP(=O)([O-])[O-])[C@@H](O)[C@H]2O)C=C1
- 1,2-dioctadec-6-9-12-15-tetraenoyl-sn-glycerol 3-phosphate (MNXM147351; biggM:pa184_6_9_12_15)
- diphosphate (MNXM11; chebi:33019), HO7P2, charge -3, SMILES [H]OP(=O)([O-])OP(=O)([O-])[O-]
- CDP-1,2-dioctadec-6-9-12-15-tetraenoylglycerol (MNXM148134; biggM:cdpdodec691215eg)

The same reaction in each source database:
- BiGG: Diphosphate + CDP-1,2-dioctadec-6-9-12-15-tetraenoylglycerol = CTP C9H12N3O14P3 + H+ + 1,2-dioctadec-6-9-12-15-tetraenoyl-sn-glycerol 3-phosphate

Names: CDP-diacylglycerol synthetase (n-C18 4)

Source identifiers: BiGG DASYN184_6_9_12_15
MetaNetX MNXR97166
